Reaction: acetyl-CoA + oxaloacetate + H2O = citrate + H(+) + CoA
Mass and charge balanced.
Compounds:
- acetyl-CoA (MNXM1104266; chebi:57288), C23H34N7O17P3S, charge -4, SMILES CC(=O)SCCNC(=O)CCNC(=O)[C@H](O)C(C)(C)COP(=O)([O-])OP(=O)([O-])OC[C@H]1O[C@@H](N2C=NC3=C2N=CN=C3N)[C@H](O)[C@@H]1OP(=O)([O-])[O-]
- oxaloacetate (MNXM46; chebi:16452), C4H2O5, charge -2, SMILES O=C([O-])CC(=O)C(=O)[O-]
- H2O (WATER; mnx:WATER), H2O, charge 0, SMILES [H]O[H]
- citrate (MNXM1107752; chebi:16947), C6H5O7, charge -3, SMILES O=C([O-])CC(O)(CC(=O)[O-])C(=O)[O-]
- H(+) (MNXM1; mnx:PROTON), H, charge 1, SMILES [H+]
- CoA (MNXM727276; chebi:57287), C21H32N7O16P3S, charge -4, SMILES CC(C)(COP(=O)([O-])OP(=O)([O-])OC[C@H]1O[C@@H](N2C=NC3=C2N=CN=C3N)[C@H](O)[C@@H]1OP(=O)([O-])[O-])[C@@H](O)C(=O)NCCC(=O)NCCS

The same reaction in each source database:
- BiGG: Citrate + Coenzyme A + H+ = Acetyl-CoA + H2O H2O + Oxaloacetate
- KEGG: Citrate + CoA <=> Acetyl-CoA + H2O + Oxaloacetate
- MetaCyc: acetyl-CoA + H2O + oxaloacetate => citrate + coenzyme A + H+
- Rhea: oxaloacetate + acetyl-CoA + H2O = citrate + CoA + H(+)
- SABIO-RK: Coenzyme A + Citrate = H2O + Acetyl-CoA + Oxaloacetate
- ModelSEED: CoA + H+ + Citrate = H2O + Acetyl-CoA + Oxaloacetate
- ModelSEED: H2O + Acetyl-CoA + Oxaloacetate = CoA + H+ + Citrate
- VMH: Water + Acetyl-CoA + Oxaloacetate => h + Coenzyme A + Citrate
- VMH: h + Coenzyme A + Citrate => Water + Acetyl-CoA + Oxaloacetate

Names: Citrate synthase; acetyl-CoA:oxaloacetate C-acetyltransferase (thioester-hydrolysing); Condensing enzyme; citrate synthesis; (R)-citric synthase; Citrate (si)-synthase; Citrate condensing enzyme; Citrate oxaloacetate-lyase ((pro-3S)-CH2COO- -> acetyl-CoA); Citrogenase; Oxaloacetate transacetase; R00351; acetyl-CoA:oxaloacetate C-acetyltransferase [thioester-hydrolysing, (pro-S)-carboxymethyl forming]; citrate (Si)-synthase; citrate (si)-synthase; citrate condensing enzyme; citrate oxaloacetate-lyase [(pro-3S)-CH2COO-->acetyl-CoA]; citrate oxaloacetate-lyase, CoA-acetylating; citrate synthase; citrate synthetase; citratesynthase; citric synthase; citric-condensing enzyme; condensing enzyme; oxalacetic transacetase; oxaloacetate transacetase; CITSYN-RXN.m; CITSYN-RXN.x; rxn221_p; R_CSg; homocitrate synthase; citrate synthase (unknown stereospecificity); citrate (Re)-synthase
EC numbers: 2.3.3.1 (citrate (Si)-synthase); 2.3.3.14 (homocitrate synthase); 2.3.3.16 (citrate synthase (unknown stereospecificity)); 2.3.3.3 (citrate (Re)-synthase); 4.1.3.7 (Transferred entry: 2.3.3.1)
Source identifiers: BiGG CS, BiGG CSm, BiGG CSp, KEGG R00351, MetaCyc CITSYN-RXN, Rhea 16845, SABIO-RK 267, ModelSEED rxn00256, ModelSEED rxn19316, ModelSEED rxn27765, ModelSEED rxn32388, ModelSEED rxn34204, VMH CS, VMH CSm, VMH OAAS, VMH OAASr
MetaNetX MNXR190844
